Organism: Burkholderia ambifaria (strain MC40-6)

Member: 3-deoxy-manno-octulosonate cytidylyltransferase 1, gene kdsB1 (BamMC406_2465), UniProt B1YVD9, EC 2.7.7.38
  3-deoxy-alpha-D-manno-oct-2-ulosonate + CTP = CMP-3-deoxy-beta-D-manno-octulosonate + diphosphate [RHEA:23448]
  Location: Cytoplasm
  Function: Activates KDO (a required 8-carbon sugar) for incorporation into bacterial lipopolysaccharide in Gram-negative bacteria.
  Evidence for the pathway: by sequence model
Member: 3-deoxy-manno-octulosonate cytidylyltransferase 2, gene kdsB2 (BamMC406_5915), UniProt B1Z3N9, EC 2.7.7.38
  3-deoxy-alpha-D-manno-oct-2-ulosonate + CTP = CMP-3-deoxy-beta-D-manno-octulosonate + diphosphate [RHEA:23448]
  Location: Cytoplasm
  Function: Activates KDO (a required 8-carbon sugar) for incorporation into bacterial lipopolysaccharide in Gram-negative bacteria.
  Evidence for the pathway: by sequence model

Pathway: lipopolysaccharide biosynthesis (bacterial outer membrane biogenesis) in Burkholderia ambifaria (strain MC40-6).
